NEK1 (NIMA related kinase 1)
Homo sapiens, PhosphoSitePlus kinase-substrate dataset

Notation: residue and position, then seven residues on each side, with modifiable residues in lower case

Substrates (5):
- ME1 (malic enzyme 1): S336 KKIWLVDskGLIVKG in Malic_M (in vivo)
- NDC80 (NDC80 kinetochore complex component): S165 LGYPFALsKSSMYTV in Ndc80_HEC (in vivo)
- VDAC1 (voltage dependent anion channel 1): S193 DGtEFGGsIyQkVNK in Porin_3; TM (in vivo and in vitro)
- RAD54L (RAD54 like): S572 PDFVFMLsSKAGGCG in Helicase_C (in vivo and in vitro)
- VHL (von Hippel-Lindau tumor suppressor): T105 YPtLPPGtGRRIHsy in VHL (in vitro); T202 QkDLERLtQERIAHQ in VHL_C (in vitro); Y112 tGRRIHsyRGHLWLF in VHL (in vitro); S183 RRLDIVRsLyEDLED in VHL_C (in vitro); Y175 sLVkPENyRRLDIVR in VHL_C (in vitro); S168 RCLQVVRsLVkPENy in VHL_C (in vitro); T100 GEPQPYPtLPPGtGR in VHL (in vitro)
